Relations of Homo sapiens ACHE in KEGG, through Pathway Commons
Pathway Commons derived these pairs by rule from the database's reactions. Any PMIDs belong to those reactions, and may not test the pair.

ACHE catalyses a step that precedes the step catalysed by ACSM5; ACSS2 [PMID 10843999]; ACY1; ALDH3A1; ALDH3A2; CHDH [PMID 23906661]; PAFAH2; PIGL; PON1; SAT2.